Automatic matches of the figure's words to Homo sapiens gene names (unchecked): CAT, CEBPB, MMP1, EGF
Automatic matches of the figure's words to Mus musculus gene names (unchecked): Cat, Cebpb, Egf

Caption: Assessing the potential value and mechanism of Kaji-ichigoside F1 on arsenite-induced skin cell senescence. Overall, our study provides some limited evidence that the ERK/CEBPB signaling pathway is involved in low-dose arsenic-induced skin cell senescence, through regulating oxidative stress. The second major finding was that Kaji-ichigoside F1 can downregulate the ERK/CEBPB signaling pathway and regulate the balance between oxidation and antioxidation, alleviating arsenic-induced skin cell senescence.
Paper: Assessing the Potential Value and Mechanism of Kaji-Ichigoside F1 on Arsenite-Induced Skin Cell Senescence. Qibing Zeng, et al. Oxid Med Cell Longev. 2022;2022:9574473. PMC8767413, F4
Pathway figure: Assessing the Potential Value and Mechanism of Kaji-Ichigoside F1 on Arsenite-Induced Skin Cell Senescence
